Transport, Outer Membrane Porin in Escherichia coli HS (part 1 of 2)
Subsystem of iEcHS_1320, a genome-scale metabolic model of Escherichia coli HS. It holds 271 reactions and 6 genes.

reaction | equation | compartment | EC | gene rule | PMID
23DAPPAtex: 2,3-diaminopropionate transport via diffusion | 2,3-diaminopropionate [extracellular space] <-> 2,3-diaminopropionate [periplasm] | several | - | phoE [EcHS_A0268] or ompF [EcHS_A1037] or ompN [EcHS_A1463] or ompC [EcHS_A2354] | -
26DAHtex: Meso-2,6-Diaminoheptanedioate transport via diffusion (extracellular to periplasm) | Meso-2,6-Diaminoheptanedioate [extracellular space] <-> Meso-2,6-Diaminoheptanedioate [periplasm] | several | - | phoE [EcHS_A0268] or ompF [EcHS_A1037] or ompN [EcHS_A1463] or ompC [EcHS_A2354] | -
12PPDRtex: (R)-Propane-1,2-diol transport via diffusion (extracellular to periplasm) | (R)-Propane-1,2-diol [extracellular space] <-> (R)-Propane-1,2-diol [periplasm] | several | - | phoE [EcHS_A0268] or ompF [EcHS_A1037] or ompN [EcHS_A1463] or ompC [EcHS_A2354] | -
34dhpactex: Dihydroxyphenylacetaldehyde transport via diffusion (extracellular to periplasm) | 3,4-Dihydroxyphenylacetaldehyde [extracellular space] <-> 3,4-Dihydroxyphenylacetaldehyde [periplasm] | several | - | phoE [EcHS_A0268] or ompF [EcHS_A1037] or ompN [EcHS_A1463] or ompC [EcHS_A2354] | -
12PPDStex: (S)-Propane-1,2-diol transport via diffusion (extracellular to periplasm) | (S)-Propane-1,2-diol [extracellular space] <-> (S)-Propane-1,2-diol [periplasm] | several | - | phoE [EcHS_A0268] or ompF [EcHS_A1037] or ompN [EcHS_A1463] or ompC [EcHS_A2354] | -
3AMPtex: 3AMP transport via diffusion (extracellular to periplasm) | 3 AMP [extracellular space] <-> 3 AMP [periplasm] | several | - | phoE [EcHS_A0268] or ompF [EcHS_A1037] or ompN [EcHS_A1463] or ompC [EcHS_A2354] | -
3CMPtex: 3CMP transport via diffusion (extracellular to periplasm) | 3 CMP [extracellular space] <-> 3 CMP [periplasm] | several | - | phoE [EcHS_A0268] or ompF [EcHS_A1037] or ompN [EcHS_A1463] or ompC [EcHS_A2354] | -
23CAMPtex: 23cAMP transport via diffusion (extracellular to periplasm) | 2',3'-Cyclic AMP [extracellular space] <-> 2',3'-Cyclic AMP [periplasm] | several | - | phoE [EcHS_A0268] or ompF [EcHS_A1037] or ompN [EcHS_A1463] or ompC [EcHS_A2354] | -
3GMPtex: 3GMP transport via diffusion (extracellular to periplasm) | Guanosine 3 phosphate [extracellular space] <-> Guanosine 3 phosphate [periplasm] | several | - | ompF [EcHS_A1037] or ompN [EcHS_A1463] or ompC [EcHS_A2354] or phoE [EcHS_A0268] | -
23CCMPtex: 23cCMP transport via diffusion (extracellular to periplasm) | 2',3'-Cyclic CMP [extracellular space] <-> 2',3'-Cyclic CMP [periplasm] | several | - | phoE [EcHS_A0268] or ompF [EcHS_A1037] or ompN [EcHS_A1463] or ompC [EcHS_A2354] | -
23CGMPtex: 23cGMP transport via diffusion (extracellular to periplasm) | 2',3'-Cyclic GMP [extracellular space] <-> 2',3'-Cyclic GMP [periplasm] | several | - | phoE [EcHS_A0268] or ompF [EcHS_A1037] or ompN [EcHS_A1463] or ompC [EcHS_A2354] | -
23CUMPtex: 23cUMP transport via diffusion (extracellular to periplasm) | 2',3'-Cyclic UMP [extracellular space] <-> 2',3'-Cyclic UMP [periplasm] | several | - | phoE [EcHS_A0268] or ompF [EcHS_A1037] or ompN [EcHS_A1463] or ompC [EcHS_A2354] | -
3HPPtex: 3-hydroxypropionate transport via diffusion (extracellular to periplasm) | 3-Hydroxypropanoate [extracellular space] <-> 3-Hydroxypropanoate [periplasm] | several | - | ompN [EcHS_A1463] or ompF [EcHS_A1037] or ompC [EcHS_A2354] or phoE [EcHS_A0268] | -
ABUTtex: 4-aminobutyrate transport via diffusion (extracellular to periplasm) | 4-Aminobutanoate [extracellular space] <-> 4-Aminobutanoate [periplasm] | several | - | phoE [EcHS_A0268] or ompF [EcHS_A1037] or ompN [EcHS_A1463] or ompC [EcHS_A2354] | -
ACACtex: Acetoacetate transport via diffusion (extracellular to periplasm) | Acetoacetate [extracellular space] <-> Acetoacetate [periplasm] | several | - | phoE [EcHS_A0268] or ompF [EcHS_A1037] or ompN [EcHS_A1463] or ompC [EcHS_A2354] | -
ACALDtex: Acetaldehyde transport via diffusion (extracellular to periplasm) | Acetaldehyde [extracellular space] <-> Acetaldehyde [periplasm] | several | - | phoE [EcHS_A0268] or ompF [EcHS_A1037] or ompN [EcHS_A1463] or ompC [EcHS_A2354] | -
3PEPTtex: LalaDgluMdap (tripeptide) transport via diffusion (extracellular to periplasm) | L-alanine-D-glutamate-meso-2,6-diaminoheptanedioate [extracellular space] <-> L-alanine-D-glutamate-meso-2,6-diaminoheptanedioate [periplasm] | several | - | phoE [EcHS_A0268] or ompF [EcHS_A1037] or ompN [EcHS_A1463] or ompC [EcHS_A2354] | -
3UMPtex: 3UMP transport via diffusion (extracellular to periplasm) | 3 UMP [extracellular space] <-> 3 UMP [periplasm] | several | - | phoE [EcHS_A0268] or ompF [EcHS_A1037] or ompN [EcHS_A1463] or ompC [EcHS_A2354] | -
ACGAL1Ptex: N-acetyl-D-galactosamine 1-phosphate transport via diffusion (extracellular to periplasm) | N-Acetyl-D-galactosamine 1-phosphate [extracellular space] <-> N-Acetyl-D-galactosamine 1-phosphate [periplasm] | several | - | phoE [EcHS_A0268] or ompF [EcHS_A1037] or ompN [EcHS_A1463] or ompC [EcHS_A2354] | -
ACGALtex: N-acetyl-D-galactosamine transport via diffusion (extracellular to periplasm) | N-Acetyl-D-galactosamine [extracellular space] <-> N-Acetyl-D-galactosamine [periplasm] | several | - | phoE [EcHS_A0268] or ompF [EcHS_A1037] or ompN [EcHS_A1463] or ompC [EcHS_A2354] | -
4HOXPACDtex: 4-hydroxyphenylacetaldehyde transport via diffusion (extracellular to periplasm) | 4-Hydroxyphenylacetaldehyde [extracellular space] <-> 4-Hydroxyphenylacetaldehyde [periplasm] | several | - | phoE [EcHS_A0268] or ompF [EcHS_A1037] or ompN [EcHS_A1463] or ompC [EcHS_A2354] | -
ACGAM1Ptex: N-acetyl-D-glucosamine 1-phosphate transport via diffusion (extracellular to periplasm) | N-Acetyl-D-glucosamine 1-phosphate [extracellular space] <-> N-Acetyl-D-glucosamine 1-phosphate [periplasm] | several | - | phoE [EcHS_A0268] or ompF [EcHS_A1037] or ompN [EcHS_A1463] or ompC [EcHS_A2354] | -
ACGAtex: N-Acetyl-D-glucosamine transport via diffusion (extracellular to periplasm) | N-Acetyl-D-glucosamine [extracellular space] <-> N-Acetyl-D-glucosamine [periplasm] | several | - | phoE [EcHS_A0268] or ompF [EcHS_A1037] or ompN [EcHS_A1463] or ompC [EcHS_A2354] | -
4PEPTtex: LalaDgluMdapDala (pentapeptide) transport via diffusion (extracellular to periplasm) | L-alanine-D-glutamate-meso-2,6-diaminoheptanedioate-D-alanine [extracellular space] <-> L-alanine-D-glutamate-meso-2,6-diaminoheptanedioate-D-alanine [periplasm] | several | - | phoE [EcHS_A0268] or ompF [EcHS_A1037] or ompN [EcHS_A1463] or ompC [EcHS_A2354] | -
5DGLCNtex: 5-Dehydro-D-gluconate transport via diffusion (extracellular to periplasm) | 5-Dehydro-D-gluconate [extracellular space] <-> 5-Dehydro-D-gluconate [periplasm] | several | - | phoE [EcHS_A0268] or ompF [EcHS_A1037] or ompC [EcHS_A2354] or ompN [EcHS_A1463] | -
5MTRtex: 5-Methylthio-D-ribose transport via proton diffusion (extracellular to periplasm) | 5-Methylthio-D-ribose [extracellular space] <-> 5-Methylthio-D-ribose [periplasm] | several | - | ompN [EcHS_A1463] or ompF [EcHS_A1037] or ompC [EcHS_A2354] or phoE [EcHS_A0268] | -
ACMANAtex: N-acetyl-D-mannosamine transport via diffusion (extracellular to periplasm) | N-Acetyl-D-mannosamine [extracellular space] <-> N-Acetyl-D-mannosamine [periplasm] | several | - | phoE [EcHS_A0268] or ompF [EcHS_A1037] or ompN [EcHS_A1463] or ompC [EcHS_A2354] | -
ACMUMtex: N-acetylmuramate transport via diffusion (extracellular to periplasm) | N-Acetylmuramate [extracellular space] -> N-Acetylmuramate [periplasm] | several | - | phoE [EcHS_A0268] or ompF [EcHS_A1037] or ompN [EcHS_A1463] or ompC [EcHS_A2354] | -
AGMtex: Agmatine transport via diffusion (extracellular to periplasm) | Agmatine [extracellular space] <-> Agmatine [periplasm] | several | - | phoE [EcHS_A0268] or ompF [EcHS_A1037] or ompN [EcHS_A1463] or ompC [EcHS_A2354] | -
ACSERtex: O-Acetyl-L-serine transport via diffusion (extracellular to periplasm) | O-Acetyl-L-serine [extracellular space] <-> O-Acetyl-L-serine [periplasm] | several | - | ompN [EcHS_A1463] or ompC [EcHS_A2354] or phoE [EcHS_A0268] or ompF [EcHS_A1037] | -
ACtex: Acetate transport via diffusion (extracellular to periplasm) | Acetate [extracellular space] <-> Acetate [periplasm] | several | - | phoE [EcHS_A0268] or ompF [EcHS_A1037] or ompN [EcHS_A1463] or ompC [EcHS_A2354] | -
AKGtex: Alpha-ketoglutarate transport via diffusion (extracellular to periplasm) | 2-Oxoglutarate [extracellular space] <-> 2-Oxoglutarate [periplasm] | several | - | phoE [EcHS_A0268] or ompF [EcHS_A1037] or ompN [EcHS_A1463] or ompC [EcHS_A2354] | -
ALAALAtex: D-alanyl-D-alanine (DalaDala) transport via diffusion (extracellular to periplasm) | D-Alanyl-D-alanine [extracellular space] <-> D-Alanyl-D-alanine [periplasm] | several | - | phoE [EcHS_A0268] or ompF [EcHS_A1037] or ompN [EcHS_A1463] or ompC [EcHS_A2354] | -
ADEtex: Adenine transport via diffusion (extracellular to periplasm) | Adenine [extracellular space] <-> Adenine [periplasm] | several | - | phoE [EcHS_A0268] or ompF [EcHS_A1037] or ompN [EcHS_A1463] or ompC [EcHS_A2354] | -
ALAtex: L-alanine transport via diffusion (extracellular to periplasm) | L-Alanine [extracellular space] <-> L-Alanine [periplasm] | several | - | phoE [EcHS_A0268] or ompF [EcHS_A1037] or ompN [EcHS_A1463] or ompC [EcHS_A2354] | -
ALLTNtex: Allantoin transport via diffusion (extracellular to periplasm) | Allantoin [extracellular space] <-> Allantoin [periplasm] | several | - | phoE [EcHS_A0268] or ompF [EcHS_A1037] or ompN [EcHS_A1463] or ompC [EcHS_A2354] | -
ALLtex: Allose transport via diffusion (extracellular to periplasm) | D-Allose [extracellular space] <-> D-Allose [periplasm] | several | - | phoE [EcHS_A0268] or ompF [EcHS_A1037] or ompN [EcHS_A1463] or ompC [EcHS_A2354] | -
ARGtex: L-arginine transport via diffusion (extracellular to periplasm) | L-Arginine [extracellular space] <-> L-Arginine [periplasm] | several | - | phoE [EcHS_A0268] or ompF [EcHS_A1037] or ompN [EcHS_A1463] or ompC [EcHS_A2354] | -
ASCBtex: L-ascorbate transport via diffusion (extracellular to periplasm) | L-Ascorbate [extracellular space] <-> L-Ascorbate [periplasm] | several | - | phoE [EcHS_A0268] or ompF [EcHS_A1037] or ompN [EcHS_A1463] or ompC [EcHS_A2354] | -
AMPtex: AMP transport via diffusion (extracellular to periplasm) | AMP [extracellular space] <-> AMP [periplasm] | several | - | ompC [EcHS_A2354] or ompF [EcHS_A1037] or ompN [EcHS_A1463] or phoE [EcHS_A0268] | -
ASNtex: L-asparagine transport via diffusion (extracellular to periplasm) | L-Asparagine [extracellular space] <-> L-Asparagine [periplasm] | several | - | phoE [EcHS_A0268] or ompF [EcHS_A1037] or ompN [EcHS_A1463] or ompC [EcHS_A2354] | -
ANHGMtex: GlcNAc-anhMurNAc transport via diffusion (extracellular to periplasm) | N-Acetyl-D-glucosamine(anhydrous)N-Acetylmuramic acid [extracellular space] <-> N-Acetyl-D-glucosamine(anhydrous)N-Acetylmuramic acid [periplasm] | several | - | phoE [EcHS_A0268] or ompF [EcHS_A1037] or ompN [EcHS_A1463] or ompC [EcHS_A2354] | -
ASO3tex: Arsenite transport via diffusion (extracellular to periplasm) | Arsenite [extracellular space] <-> Arsenite [periplasm] | several | - | phoE [EcHS_A0268] or ompF [EcHS_A1037] or ompN [EcHS_A1463] or ompC [EcHS_A2354] | -
ASPtex: L-aspartate transport via diffusion (extracellular to periplasm) | L-Aspartate [extracellular space] <-> L-Aspartate [periplasm] | several | - | phoE [EcHS_A0268] or ompF [EcHS_A1037] or ompN [EcHS_A1463] or ompC [EcHS_A2354] | -
BALAtex: Beta-alanine transport via diffusion (extracellular to periplasm) | Beta-Alanine [extracellular space] <-> Beta-Alanine [periplasm] | several | - | phoE [EcHS_A0268] or ompF [EcHS_A1037] or ompN [EcHS_A1463] or ompC [EcHS_A2354] | -
ARBTtex: Arbutin transport via diffusion (extracellular to periplasm) | Arbutin [extracellular space] -> Arbutin [periplasm] | several | - | ompC [EcHS_A2354] or ompN [EcHS_A1463] or phoE [EcHS_A0268] or ompF [EcHS_A1037] | -
ARBtex: L-arabinose transport via diffusion (extracellular to periplasm) | L-Arabinose [extracellular space] <-> L-Arabinose [periplasm] | several | - | phoE [EcHS_A0268] or ompF [EcHS_A1037] or ompN [EcHS_A1463] or ompC [EcHS_A2354] | -
CHLtex: Choline transport via diffusion (extracellular to periplasm) | Choline [extracellular space] <-> Choline [periplasm] | several | - | phoE [EcHS_A0268] or ompF [EcHS_A1037] or ompN [EcHS_A1463] or ompC [EcHS_A2354] | -
BTNtex: Biotin transport via diffusion (extracellular to periplasm) | Biotin [extracellular space] <-> Biotin [periplasm] | several | - | ompC [EcHS_A2354] or ompN [EcHS_A1463] or phoE [EcHS_A0268] or ompF [EcHS_A1037] | -
BUTSO3tex: Butanesulfonate transport via diffusion (extracellular to periplasm) | Butanesulfonate [extracellular space] <-> Butanesulfonate [periplasm] | several | - | phoE [EcHS_A0268] or ompF [EcHS_A1037] or ompN [EcHS_A1463] or ompC [EcHS_A2354] | -
BUTtex: Butyrate transport via diffusion (extracellular to periplasm) | Butyrate (n-C4:0) [extracellular space] <-> Butyrate (n-C4:0) [periplasm] | several | - | phoE [EcHS_A0268] or ompF [EcHS_A1037] or ompN [EcHS_A1463] or ompC [EcHS_A2354] | -
CRNDtex: D-carnitine transport via diffusion (extracellular to periplasm) | D-Carnitine [extracellular space] <-> D-Carnitine [periplasm] | several | - | ompN [EcHS_A1463] or ompC [EcHS_A2354] or ompF [EcHS_A1037] or phoE [EcHS_A0268] | -
CA2tex: Calcium (Ca+2) transport via diffusion (extracellular to periplasm) | Calcium [extracellular space] <-> Calcium [periplasm] | several | 3.6.3.8 | phoE [EcHS_A0268] or ompF [EcHS_A1037] or ompN [EcHS_A1463] or ompC [EcHS_A2354] | -
CRNtex: L-carnitine transport via diffusion (extracellular to periplasm) | L-Carnitine [extracellular space] <-> L-Carnitine [periplasm] | several | - | phoE [EcHS_A0268] or ompF [EcHS_A1037] or ompN [EcHS_A1463] or ompC [EcHS_A2354] | -
CSNtex: Cytosine transport via diffusion (extracellular to periplasm) | Cytosine [extracellular space] <-> Cytosine [periplasm] | several | - | phoE [EcHS_A0268] or ompF [EcHS_A1037] or ompN [EcHS_A1463] or ompC [EcHS_A2354] | -
CD2tex: Cadmium (Cd+2) transport via diffusion (extracellular to periplasm) | Cadmium [extracellular space] <-> Cadmium [periplasm] | several | - | phoE [EcHS_A0268] or ompF [EcHS_A1037] or ompN [EcHS_A1463] or ompC [EcHS_A2354] | -
CU2tex: Copper (Cu+2) transport via diffusion (extracellular to periplasm) | Copper [extracellular space] <-> Copper [periplasm] | several | - | ompC [EcHS_A2354] or phoE [EcHS_A0268] or ompF [EcHS_A1037] or ompN [EcHS_A1463] | -
CHTBStex: Chitobiose transport via diffusion (extracellular to periplasm) | N,N'-diacetylchitobiose [extracellular space] <-> N,N'-diacetylchitobiose [periplasm] | several | - | ompC [EcHS_A2354] or ompF [EcHS_A1037] or ompN [EcHS_A1463] or phoE [EcHS_A0268] | -
CUtex: Copper (Cu+1) transport via diffusion (extracellular to periplasm) | Cu+ [extracellular space] <-> Cu+ [periplasm] | several | - | phoE [EcHS_A0268] or ompF [EcHS_A1037] or ompN [EcHS_A1463] or ompC [EcHS_A2354] | -
CYANtex: Cyanide transport via diffusion (extracellular to periplasm) | Hydrogen cyanide [extracellular space] <-> Hydrogen cyanide [periplasm] | several | - | phoE [EcHS_A0268] or ompF [EcHS_A1037] or ompN [EcHS_A1463] or ompC [EcHS_A2354] | -
CYNTtex: Cyanate transport via diffusion (extracellular to periplasm) | Cyanate [extracellular space] <-> Cyanate [periplasm] | several | - | phoE [EcHS_A0268] or ompF [EcHS_A1037] or ompN [EcHS_A1463] or ompC [EcHS_A2354] | -
CYSDtex: D-cysteine transport via diffusion (extracellular to periplasm) | D-Cysteine [extracellular space] <-> D-Cysteine [periplasm] | several | - | phoE [EcHS_A0268] or ompF [EcHS_A1037] or ompN [EcHS_A1463] or ompC [EcHS_A2354] | -
CGLYtex: L-Cysteinylglycine transport via diffusion (extracellular to periplasm) | Cys Gly [extracellular space] <-> Cys Gly [periplasm] | several | - | phoE [EcHS_A0268] or ompF [EcHS_A1037] or ompN [EcHS_A1463] or ompC [EcHS_A2354] | -
CYStex: L-cysteine transport via diffusion (extracellular to periplasm) | L-Cysteine [extracellular space] <-> L-Cysteine [periplasm] | several | - | phoE [EcHS_A0268] or ompF [EcHS_A1037] or ompN [EcHS_A1463] or ompC [EcHS_A2354] | -
CYTDtex: Cytidine transport via diffusion (extracellular to periplasm) | Cytidine [extracellular space] <-> Cytidine [periplasm] | several | - | phoE [EcHS_A0268] or ompF [EcHS_A1037] or ompN [EcHS_A1463] or ompC [EcHS_A2354] | -
CITtex: Citrate transport via diffusion (extracellular to periplasm) | Citrate [extracellular space] <-> Citrate [periplasm] | several | - | phoE [EcHS_A0268] or ompF [EcHS_A1037] or ompN [EcHS_A1463] or ompC [EcHS_A2354] | -
DHAtex: Dihydroxyacetone transport via diffusion (extracellular to periplasm) | Dihydroxyacetone [extracellular space] <-> Dihydroxyacetone [periplasm] | several | - | phoE [EcHS_A0268] or ompF [EcHS_A1037] or ompN [EcHS_A1463] or ompC [EcHS_A2354] | -
D_LACtex: D-lactate transport via diffusion (extracellular to periplasm) | D-Lactate [extracellular space] <-> D-Lactate [periplasm] | several | - | phoE [EcHS_A0268] or ompF [EcHS_A1037] or ompN [EcHS_A1463] or ompC [EcHS_A2354] | -
DALAtex: D-Alanine transport via diffusion (extracellular to periplasm) | D-Alanine [extracellular space] <-> D-Alanine [periplasm] | several | - | phoE [EcHS_A0268] or ompF [EcHS_A1037] or ompN [EcHS_A1463] or ompC [EcHS_A2354] | -
DAMPtex: DAMP transport via diffusion (extracellular to periplasm) | DAMP [extracellular space] <-> DAMP [periplasm] | several | - | phoE [EcHS_A0268] or ompF [EcHS_A1037] or ompN [EcHS_A1463] or ompC [EcHS_A2354] | -
DAPtex: 1,5-Diaminopentane transport via diffusion (extracellular to periplasm) | 1,5-Diaminopentane [extracellular space] <-> 1,5-Diaminopentane [periplasm] | several | - | phoE [EcHS_A0268] or ompF [EcHS_A1037] or ompN [EcHS_A1463] or ompC [EcHS_A2354] | -
DIMPtex: DIMP transport via diffusion (extracellular to periplasm) | DIMP C10H12N4O7P [extracellular space] <-> DIMP C10H12N4O7P [periplasm] | several | - | phoE [EcHS_A0268] or ompF [EcHS_A1037] or ompN [EcHS_A1463] or ompC [EcHS_A2354] | -
DCAtex: Decanoate transport via diffusion (extracellular to periplasm) | Decanoate (n-C10:0) [extracellular space] <-> Decanoate (n-C10:0) [periplasm] | several | - | phoE [EcHS_A0268] or ompF [EcHS_A1037] or ompN [EcHS_A1463] or ompC [EcHS_A2354] | -
DCMPtex: DCMP transport via diffusion (extracellular to periplasm) | DCMP [extracellular space] <-> DCMP [periplasm] | several | - | phoE [EcHS_A0268] or ompF [EcHS_A1037] or ompN [EcHS_A1463] or ompC [EcHS_A2354] | -
DINStex: Deoxyinosine transport via diffusion (extracellular to periplasm) | Deoxyinosine [extracellular space] <-> Deoxyinosine [periplasm] | several | - | phoE [EcHS_A0268] or ompF [EcHS_A1037] or ompN [EcHS_A1463] or ompC [EcHS_A2354] | -
DDGLCNtex: 2-dehydro-3-deoxy-D-gluconate transport via diffusion (extracellular to periplasm) | 2-Dehydro-3-deoxy-D-gluconate [extracellular space] <-> 2-Dehydro-3-deoxy-D-gluconate [periplasm] | several | - | ompF [EcHS_A1037] or ompN [EcHS_A1463] or ompC [EcHS_A2354] or phoE [EcHS_A0268] | -
DMSOtex: Dimethyl sulfoxide transport via diffusion (extracellular to periplasm) | Dimethyl sulfoxide [extracellular space] <-> Dimethyl sulfoxide [periplasm] | several | - | phoE [EcHS_A0268] or ompF [EcHS_A1037] or ompN [EcHS_A1463] or ompC [EcHS_A2354] | -
DMStex: Dimethyl sulfide transport via diffusion (extracellular to periplasm) | Dimethyl sulfide [extracellular space] <-> Dimethyl sulfide [periplasm] | several | - | phoE [EcHS_A0268] or ompF [EcHS_A1037] or ompN [EcHS_A1463] or ompC [EcHS_A2354] | -
DGMPtex: DGMP transport via diffusion (extracellular to periplasm) | DGMP [extracellular space] <-> DGMP [periplasm] | several | - | phoE [EcHS_A0268] or ompF [EcHS_A1037] or ompN [EcHS_A1463] or ompC [EcHS_A2354] | -
DGSNtex: Deoxyguanosine transport via diffusion (extracellular to periplasm) | Deoxyguanosine [extracellular space] <-> Deoxyguanosine [periplasm] | several | - | phoE [EcHS_A0268] or ompF [EcHS_A1037] or ompN [EcHS_A1463] or ompC [EcHS_A2354] | -
DOPAtex: Dopamine transport via diffusion (extracellular to periplasm) | Dopamine [extracellular space] <-> Dopamine [periplasm] | several | - | phoE [EcHS_A0268] or ompF [EcHS_A1037] or ompN [EcHS_A1463] or ompC [EcHS_A2354] | -
DOXRBCNtex: Doxorubicin transport via diffusion (extracellular to periplasm) | Doxorubicin [extracellular space] <-> Doxorubicin [periplasm] | several | - | ompN [EcHS_A1463] or ompC [EcHS_A2354] or ompF [EcHS_A1037] or phoE [EcHS_A0268] | -
DSERtex: D-serine transport via diffusion (extracellular to periplasm) | D-Serine [extracellular space] <-> D-Serine [periplasm] | several | - | phoE [EcHS_A0268] or ompF [EcHS_A1037] or ompN [EcHS_A1463] or ompC [EcHS_A2354] | -
DTMPtex: DTMP transport via diffusion (extracellular to periplasm) | DTMP [extracellular space] <-> DTMP [periplasm] | several | - | phoE [EcHS_A0268] or ompF [EcHS_A1037] or ompN [EcHS_A1463] or ompC [EcHS_A2354] | -
DUMPtex: DUMP transport via diffusion (extracellular to periplasm) | DUMP [extracellular space] <-> DUMP [periplasm] | several | - | phoE [EcHS_A0268] or ompF [EcHS_A1037] or ompN [EcHS_A1463] or ompC [EcHS_A2354] | -
CLtex: Chloride (Cl-1) transport via diffusion (extracellular to periplasm) | Chloride [extracellular space] <-> Chloride [periplasm] | several | - | phoE [EcHS_A0268] or ompF [EcHS_A1037] or ompN [EcHS_A1463] or ompC [EcHS_A2354] | -
ETHAtex: Ethanolamine transport via diffusion (extracellular) | Ethanolamine [extracellular space] <-> Ethanolamine [periplasm] | several | - | phoE [EcHS_A0268] or ompF [EcHS_A1037] or ompN [EcHS_A1463] or ompC [EcHS_A2354] | -
ETHSO3tex: Ethanesulfonate transport via diffusion (extracellular to periplasm) | Ethanesulfonate [extracellular space] <-> Ethanesulfonate [periplasm] | several | - | phoE [EcHS_A0268] or ompF [EcHS_A1037] or ompN [EcHS_A1463] or ompC [EcHS_A2354] | -
ETOHtex: Ethanol transport via diffusion (extracellular to periplasm) | Ethanol [extracellular space] <-> Ethanol [periplasm] | several | - | phoE [EcHS_A0268] or ompF [EcHS_A1037] or ompN [EcHS_A1463] or ompC [EcHS_A2354] | -
F6Ptex: Fructose 6-phosphate transport via diffusion (extracellular to periplasm) | D-Fructose 6-phosphate [extracellular space] <-> D-Fructose 6-phosphate [periplasm] | several | - | phoE [EcHS_A0268] or ompF [EcHS_A1037] or ompN [EcHS_A1463] or ompC [EcHS_A2354] | -
CMPtex: CMP transport via diffusion (extracellular to periplasm) | CMP [extracellular space] <-> CMP [periplasm] | several | - | phoE [EcHS_A0268] or ompF [EcHS_A1037] or ompN [EcHS_A1463] or ompC [EcHS_A2354] | -
CMtex: Chloramphenicol transport via diffusion (extracellular to periplasm) | Chloramphenicol [extracellular space] <-> Chloramphenicol [periplasm] | several | - | ompN [EcHS_A1463] or ompC [EcHS_A2354] or ompF [EcHS_A1037] or phoE [EcHS_A0268] | -
CO2tex: CO2 transport via diffusion (extracellular to periplasm) | CO2 [extracellular space] <-> CO2 [periplasm] | several | - | phoE [EcHS_A0268] or ompF [EcHS_A1037] or ompN [EcHS_A1463] or ompC [EcHS_A2354] | -
COBALT2tex: Cobalt (Co+2) transport via diffusion (extracellular to periplasm) | Co2+ [extracellular space] <-> Co2+ [periplasm] | several | - | phoE [EcHS_A0268] or ompF [EcHS_A1037] or ompN [EcHS_A1463] or ompC [EcHS_A2354] | -
FALDtex: Formaldehyde transport via diffusion (extracellular to periplasm) | Formaldehyde [extracellular space] <-> Formaldehyde [periplasm] | several | - | phoE [EcHS_A0268] or ompF [EcHS_A1037] or ompN [EcHS_A1463] or ompC [EcHS_A2354] | -
FE2tex: Iron (II) transport via diffusion (extracellular to periplasm) | Fe2+ [extracellular space] <-> Fe2+ [periplasm] | several | - | phoE [EcHS_A0268] or ompF [EcHS_A1037] or ompN [EcHS_A1463] or ompC [EcHS_A2354] | -
FORtex: Formate transport via diffusion (extracellular to periplasm) | Formate [extracellular space] <-> Formate [periplasm] | several | - | phoE [EcHS_A0268] or ompF [EcHS_A1037] or ompN [EcHS_A1463] or ompC [EcHS_A2354] | -
FRULYStex: Fructoselysine transporter via diffusion (extracellular) | Fructoselysine [extracellular space] <-> Fructoselysine [periplasm] | several | - | phoE [EcHS_A0268] or ompF [EcHS_A1037] or ompN [EcHS_A1463] or ompC [EcHS_A2354] | -
FRUURtex: D-fructuronate transport via diffusion (extracellular) | D-Fructuronate [extracellular space] <-> D-Fructuronate [periplasm] | several | - | phoE [EcHS_A0268] or ompF [EcHS_A1037] or ompN [EcHS_A1463] or ompC [EcHS_A2354] | -
FE3tex: Iron (III) transport via diffusion (extracellular to periplasm) | Iron (Fe3+) [extracellular space] <-> Iron (Fe3+) [periplasm] | several | - | phoE [EcHS_A0268] or ompF [EcHS_A1037] or ompN [EcHS_A1463] or ompC [EcHS_A2354] | -
FRUtex: D-fructose transport via diffusion (extracellular to periplasm) | D-Fructose [extracellular space] <-> D-Fructose [periplasm] | several | - | phoE [EcHS_A0268] or ompF [EcHS_A1037] or ompN [EcHS_A1463] or ompC [EcHS_A2354] | -
FUCtex: L-fucose transport via diffusion (extracellular to periplasm) | L-Fucose [extracellular space] <-> L-Fucose [periplasm] | several | - | phoE [EcHS_A0268] or ompF [EcHS_A1037] or ompN [EcHS_A1463] or ompC [EcHS_A2354] | -
FUMtex: Fumarate transport via diffusion (extracellular to periplasm) | Fumarate [extracellular space] <-> Fumarate [periplasm] | several | - | phoE [EcHS_A0268] or ompF [EcHS_A1037] or ompN [EcHS_A1463] or ompC [EcHS_A2354] | -
FUSAtex: Fusidic acid transport via diffusion (extracellular to periplasm) | Fusidic acid [extracellular space] <-> Fusidic acid [periplasm] | several | - | ompN [EcHS_A1463] or ompC [EcHS_A2354] or ompF [EcHS_A1037] or phoE [EcHS_A0268] | -
G1Ptex: D-glucose 1-phosphate transport via diffusion | D-Glucose 1-phosphate [extracellular space] <-> D-Glucose 1-phosphate [periplasm] | several | - | phoE [EcHS_A0268] or ompF [EcHS_A1037] or ompN [EcHS_A1463] or ompC [EcHS_A2354] | -
GALtex: D-galactose transport via diffusion (extracellular to periplasm) | D-Galactose [extracellular space] <-> D-Galactose [periplasm] | several | - | phoE [EcHS_A0268] or ompF [EcHS_A1037] or ompN [EcHS_A1463] or ompC [EcHS_A2354] | -
GAMAN6Ptex: D-glucosamine 6-phosphate transport via diffusion (extracellular to periplasm) | D-Glucosamine 6-phosphate [extracellular space] <-> D-Glucosamine 6-phosphate [periplasm] | several | - | phoE [EcHS_A0268] or ompF [EcHS_A1037] or ompN [EcHS_A1463] or ompC [EcHS_A2354] | -
GAMtex: D-glucosamine transport via diffusion (extracellular to periplasm) | D-Glucosamine [extracellular space] <-> D-Glucosamine [periplasm] | several | - | phoE [EcHS_A0268] or ompF [EcHS_A1037] or ompN [EcHS_A1463] or ompC [EcHS_A2354] | -
GBBTNtex: Gamma-butyrobetaine transport via diffusion (extracellular to periplasm) | Gamma-butyrobetaine [extracellular space] <-> Gamma-butyrobetaine [periplasm] | several | - | phoE [EcHS_A0268] or ompF [EcHS_A1037] or ompN [EcHS_A1463] or ompC [EcHS_A2354] | -
GDPtex: GDP transport via diffusion (extracellular to periplasm) | GDP [extracellular space] <-> GDP [periplasm] | several | - | ompN [EcHS_A1463] or ompC [EcHS_A2354] or ompF [EcHS_A1037] or phoE [EcHS_A0268] | -
GLUtex: L-glutamate transport via diffusion (extracellular to periplasm) | L-Glutamate [extracellular space] <-> L-Glutamate [periplasm] | several | - | phoE [EcHS_A0268] or ompF [EcHS_A1037] or ompN [EcHS_A1463] or ompC [EcHS_A2354] | -
G3PCtex: Glycero-3-phosphocholine transport via diffusion (extracellular to periplasm) | Sn-Glycero-3-phosphocholine [extracellular space] <-> Sn-Glycero-3-phosphocholine [periplasm] | several | - | phoE [EcHS_A0268] or ompF [EcHS_A1037] or ompN [EcHS_A1463] or ompC [EcHS_A2354] | -
GLYALDtex: Glyceraldehyde transport via diffusion (extracellular to periplasm) | D-Glyceraldehyde [extracellular space] <-> D-Glyceraldehyde [periplasm] | several | - | phoE [EcHS_A0268] or ompF [EcHS_A1037] or ompN [EcHS_A1463] or ompC [EcHS_A2354] | -
GLYBtex: Glycine betaine transport via diffusion (extracellular to periplasm) | Glycine betaine [extracellular space] <-> Glycine betaine [periplasm] | several | - | phoE [EcHS_A0268] or ompF [EcHS_A1037] or ompN [EcHS_A1463] or ompC [EcHS_A2354] | -
GLCNtex: D-gluconate transport via diffusion (extracellular to periplasm) | D-Gluconate [extracellular space] <-> D-Gluconate [periplasm] | several | - | phoE [EcHS_A0268] or ompF [EcHS_A1037] or ompN [EcHS_A1463] or ompC [EcHS_A2354] | -
GLYC2Ptex: Glycerol-2-phosphate transport via diffusion (extracellular to periplasm) | Glycerol 2-phosphate [extracellular space] <-> Glycerol 2-phosphate [periplasm] | several | - | ompC [EcHS_A2354] or phoE [EcHS_A0268] or ompF [EcHS_A1037] or ompN [EcHS_A1463] | -
GLYC3Ptex: Glycerol-3-phosphate transport via diffusion (extracellular to periplasm) | Glycerol 3-phosphate [extracellular space] <-> Glycerol 3-phosphate [periplasm] | several | - | phoE [EcHS_A0268] or ompF [EcHS_A1037] or ompN [EcHS_A1463] or ompC [EcHS_A2354] | -
GLYCAtex: D-glycerate transport via diffusion (extracellular to periplasm) | (R)-Glycerate [extracellular space] <-> (R)-Glycerate [periplasm] | several | - | phoE [EcHS_A0268] or ompF [EcHS_A1037] or ompN [EcHS_A1463] or ompC [EcHS_A2354] | -
GLCRtex: D-glucarate transport via diffusion (extracellular to periplasm) | D-Glucarate [extracellular space] <-> D-Glucarate [periplasm] | several | - | phoE [EcHS_A0268] or ompF [EcHS_A1037] or ompN [EcHS_A1463] or ompC [EcHS_A2354] | -
GLCUR1Ptex: D-glucuronate 1-phosphate transport via diffusion (extracellular to periplasm) | D-Glucuronate 1-phosphate [extracellular space] <-> D-Glucuronate 1-phosphate [periplasm] | several | - | phoE [EcHS_A0268] or ompF [EcHS_A1037] or ompN [EcHS_A1463] or ompC [EcHS_A2354] | -
GLCURtex: D-glucuronat transport via diffusion (extracellular to periplasm) | D-Glucuronate [extracellular space] <-> D-Glucuronate [periplasm] | several | - | phoE [EcHS_A0268] or ompF [EcHS_A1037] or ompN [EcHS_A1463] or ompC [EcHS_A2354] | -
GLCtex_copy1: Glucose transport via diffusion (extracellular to periplasm) | D-Glucose [extracellular space] <-> D-Glucose [periplasm] | several | - | phoE [EcHS_A0268] or ompF [EcHS_A1037] or ompN [EcHS_A1463] or ompC [EcHS_A2354] | -
G3PEtex: Glycero-3-phosphoethanolamine transport via diffusion (extracellular to periplasm) | Sn-Glycero-3-phosphoethanolamine [extracellular space] <-> Sn-Glycero-3-phosphoethanolamine [periplasm] | several | - | ompF [EcHS_A1037] or ompN [EcHS_A1463] or ompC [EcHS_A2354] or phoE [EcHS_A0268] | -
GLYCLTtex: Glycolate transport via diffusion (extracellular to periplasm) | Glycolate [extracellular space] <-> Glycolate [periplasm] | several | - | phoE [EcHS_A0268] or ompF [EcHS_A1037] or ompN [EcHS_A1463] or ompC [EcHS_A2354] | -
GLNtex: L-glutamine transport via diffusion (extracellular to periplasm) | L-Glutamine [extracellular space] <-> L-Glutamine [periplasm] | several | - | phoE [EcHS_A0268] or ompF [EcHS_A1037] or ompN [EcHS_A1463] or ompC [EcHS_A2354] | -
GLYCtex: Glycerol transport via diffusion (extracellular to periplasm) | Glycerol [extracellular space] <-> Glycerol [periplasm] | several | - | phoE [EcHS_A0268] or ompF [EcHS_A1037] or ompN [EcHS_A1463] or ompC [EcHS_A2354] | -
GMPtex: GMP transport via diffusion (extracellular to periplasm) | GMP [extracellular space] <-> GMP [periplasm] | several | - | ompN [EcHS_A1463] or ompC [EcHS_A2354] or phoE [EcHS_A0268] or ompF [EcHS_A1037] | -
G3PGtex: Glycerophoglycerol transport via diffusion (extracellular to periplasm) | Glycerophosphoglycerol [extracellular space] <-> Glycerophosphoglycerol [periplasm] | several | - | phoE [EcHS_A0268] or ompF [EcHS_A1037] or ompN [EcHS_A1463] or ompC [EcHS_A2354] | -
GLYtex: Glycine transport via diffusion (extracellular to periplasm) | Glycine [extracellular space] <-> Glycine [periplasm] | several | - | phoE [EcHS_A0268] or ompF [EcHS_A1037] or ompN [EcHS_A1463] or ompC [EcHS_A2354] | -
G3PItex: Glycero-3-phospho-1-inositol transport via diffusion (extracellular to periplasm) | Sn-Glycero-3-phospho-1-inositol [extracellular space] <-> Sn-Glycero-3-phospho-1-inositol [periplasm] | several | - | phoE [EcHS_A0268] or ompF [EcHS_A1037] or ompN [EcHS_A1463] or ompC [EcHS_A2354] | -
G3PStex: Glycerophosphserine transport via diffusion (extracellular to periplasm) | Glycerophosphoserine [extracellular space] <-> Glycerophosphoserine [periplasm] | several | - | phoE [EcHS_A0268] or ompF [EcHS_A1037] or ompN [EcHS_A1463] or ompC [EcHS_A2354] | -
GSNtex: Guanosine transport via diffusion (extracellular to periplasm) | Guanosine [extracellular space] <-> Guanosine [periplasm] | several | - | phoE [EcHS_A0268] or ompF [EcHS_A1037] or ompN [EcHS_A1463] or ompC [EcHS_A2354] | -
HCINNMtex: 3-hydroxycinnamic acid transport via diffusion (extracellular to periplasm) | 3-hydroxycinnamic acid [extracellular space] <-> 3-hydroxycinnamic acid [periplasm] | several | - | phoE [EcHS_A0268] or ompF [EcHS_A1037] or ompN [EcHS_A1463] or ompC [EcHS_A2354] | -
GTHOXtex: Glutathione (ox) transport via diffusion (extracellular to periplasm) | Oxidized glutathione [extracellular space] <-> Oxidized glutathione [periplasm] | several | - | phoE [EcHS_A0268] or ompF [EcHS_A1037] or ompN [EcHS_A1463] or ompC [EcHS_A2354] | -